SH3BP2 (SH3-domain binding protein 2)
Signalling relations curated in SPIKE. Organism: Homo sapiens.

- Upstream: FYN activates (+) SH3BP2 by phosphorylation [Foucault 2005, PMID 15345594]
- Upstream: SYK activates (+) SH3BP2 by phosphorylation [Foucault 2005, PMID 15345594]
- Interacts with: DBNL [PMID 17306257]; LCK [PMID 15751964]; VAV1 [PMID 15751964, 17306257]; VAV2 [PMID 15345594]; TF (IP) [PMID 16169070]; SYK [PMID 15345594]; ERBB2 [PMID 16273093]; PLCG1 [PMID 15345594]; VAV3 [PMID 14757747]; YWHAQ (IP) [PMID 12501243, 16713569]; SH3KBP1 [PMID 17306257]